ARL13B
Organism: Homo sapiens
Identifier: Q3SXY8
Protein name: ADP-ribosylation factor-like protein 13B

Regulation collected from pathway and interaction resources:
1. Signalling regulators without a cited paper, each acts on ARL13B: ACVR1, BMPR1B, TGFBR1 [PhosphoPoint]
2. FOXP3 (Forkhead box protein P3) regulates transcription of ARL13B [HTRIdb; PMID 20554955]
3. Binding partners, no direction known: KCNJ2 [HuRI, IntAct; PMID 32296183]; SLC2A5 [HuRI, IntAct; PMID 32296183]

Intercellular roles and location: intracellular, plasma membrane